microRNA: hsa-miR-1255a
Species: Homo sapiens
Database: DIANA-TarBase

Experimentally supported targets (61):
- ARID1A (AT-rich interaction domain 1A)
- SAMD9 (sterile alpha motif domain containing 9)
- CAND1 (cullin associated and neddylation dissociated 1)
- CBLB (Cbl proto-oncogene B)
- S1PR1 (sphingosine-1-phosphate receptor 1)
- LIN52 (lin-52 DREAM MuvB core complex component)
- MFSD2A (MFSD2 lysolipid transporter A, lysophospholipid)
- ATP6V0A2 (ATPase H+ transporting V0 subunit a2)
- RHOG (ras homolog family member G)
- CDKN1A (cyclin dependent kinase inhibitor 1A)
- CHD9 (chromodomain helicase DNA binding protein 9)
- DCP2 (decapping mRNA 2)
- TAOK1 (TAO kinase 1)
- NRM (nurim)
- NUP155 (nucleoporin 155)
- PIAS1 (protein inhibitor of activated STAT 1)
- FEM1B (fem-1 homolog B)
- ARHGEF2 (Rho/Rac guanine nucleotide exchange factor 2)
- NLRX1 (NLR family member X1)
- RBM8A (RNA binding motif protein 8A)
- POFUT4 (protein O-fucosyltransferase 4)
- H2BC8 (H2B clustered histone 8)
- TLN1 (talin 1)
- KLF3 (KLF transcription factor 3)
- MTCL2 (microtubule crosslinking factor 2)
- ZNF160 (zinc finger protein 160)
- TBC1D20 (TBC1 domain family member 20)
- MED19 (mediator complex subunit 19)
- UNC5B (unc-5 netrin receptor B)
- MTA1 (metastasis associated 1)
- AZIN1 (antizyme inhibitor 1)
- ZHX1 (zinc fingers and homeoboxes 1)
- XRCC1 (X-ray repair cross complementing 1)
- ZNF550 (zinc finger protein 550)
- MAD2L1 (mitotic arrest deficient 2 like 1)
- NUCKS1 (nuclear casein kinase and cyclin dependent kinase substrate 1)
- TAX1BP1 (Tax1 binding protein 1)
- UBP1 (upstream binding protein 1)
- PUM2 (pumilio RNA binding family member 2)
- ATP7B (ATPase copper transporting beta)
- STARD4 (StAR related lipid transfer domain containing 4)
- PARP9 (poly(ADP-ribose) polymerase family member 9)
- ZBTB40 (zinc finger and BTB domain containing 40)
- POU2F1 (POU class 2 homeobox 1)
- TET3 (tet methylcytosine dioxygenase 3)
- TRIM23 (tripartite motif containing 23)
- JARID2 (jumonji and AT-rich interaction domain containing 2)
- ATP11B (ATPase phospholipid transporting 11B (putative))
- ZFP36 (ZFP36 zinc finger CCCH-type)
- MVP (major vault protein)
- TCP1 (t-complex 1)
- CDC73 (cell division cycle 73)
- VEZF1 (vascular endothelial zinc finger 1)
- TADA2B (transcriptional adaptor 2B)
- MAP3K2 (mitogen-activated protein kinase kinase kinase 2)
- JMJD1C (jumonji domain containing 1C)
- EIF2AK1 (eukaryotic translation initiation factor 2 alpha kinase 1)
- POLR3C (RNA polymerase III subunit C)
- C21orf91 (chromosome 21 open reading frame 91)
- DRAM1 (DNA damage regulated autophagy modulator 1)
- OPA1 (OPA1 mitochondrial dynamin like GTPase)
